Curated chemical-gene interactions, Comparative Toxicogenomics Database
Organism: Gallus gallus

Interactions in context:
- BCL2L1 protein results in decreased susceptibility to the compound (PMID 15475374)

Compound: N-(2,4-dichloro-5-(4-(difluoromethyl)-4,5-dihydro-3-methyl-5-oxo-1H-1,2,4-triazol-1-yl)phenyl)methanesulfonamide (MeSH C475571)
